Module: GPI-anchor biosynthesis, core oligosaccharide
KEGG module M00065
Type: Pathway module

Reaction steps
1. 1-Phosphatidyl-D-myo-inositol => (GlcNAc)1 (Ino-P)1. UDP-N-acetyl-D-glucosamine + 1-Phosphatidyl-D-myo-inositol <=> UDP + G00143 (R05916, EC 2.4.1.198); catalysed by phosphatidylinositol N-acetylglucosaminyltransferase subunit A (PIGA, GPI3, K03857), phosphatidylinositol N-acetylglucosaminyltransferase subunit H (PIGH, GPI15, K03858), phosphatidylinositol N-acetylglucosaminyltransferase subunit C (PIGC, GPI2, K03859), phosphatidylinositol N-acetylglucosaminyltransferase subunit Q (PIGQ, GPI1, K03860), phosphatidylinositol N-acetylglucosaminyltransferase subunit P (PIGP, GPI19, K03861), dolichol phosphate-mannose biosynthesis regulatory protein (DPM2, K09658), phosphatidylinositol N-acetylglucosaminyltransferase subunit Y (PIGY, K11001), phosphatidylinositol N-acetylglucosaminyltransferase ERI1 subunit (ERI1, K11002). Genes: human PIGA, PIGH, PIGC, PIGQ, PIGP, DPM2, PIGY; budding yeast SPT14, GPI15, GPI2, GPI1, GPI19, ERI1; Arabidopsis SETH2, AT4G35530, SETH1, AT3G57170, AT1G61280, AT2G39445, DPMS2.
2. (GlcNAc)1 (Ino-P)1 => (GlcN)1 (Ino-P)1. G00143 + H2O <=> G00144 + Acetate (R05917, EC 3.5.1.89); catalysed by N-acetylglucosaminylphosphatidylinositol deacetylase (PIGL, K03434). Genes: human PIGL; budding yeast GPI12; Arabidopsis AT2G27340, AT3G58130.
3. (GlcN)1 (Ino-P)1 => (GlcN)1 (Ino(acyl)-P)1. G00144 + Palmitoyl-CoA <=> G00145 + CoA (R05918, EC 2.3.-.-); catalysed by glucosaminylphosphatidylinositol acyltransferase (PIGW, K05283). Genes: human PIGW; budding yeast GWT1; Arabidopsis AT4G17910.
4. (GlcN)1 (Ino(acyl)-P)1 => (GlcN)1 (Ino(acyl)-P)1 (Man)1. Dolichyl phosphate D-mannose + G00145 <=> Dolichyl phosphate + G00146 (R05919, EC 2.4.1.-); catalysed by GPI mannosyltransferase 1 subunit M (PIGM, K05284), GPI mannosyltransferase 1 subunit X (PIGX, K07541). Genes: human PIGM, PIGX; budding yeast GPI14, PBN1; Arabidopsis PNT1, AT5G46850.
5. (GlcN)1 (Ino(acyl)-P)1 (Man)1 => (GlcN)1 (Ino(acyl)-P)1 (Man)2. G00146 + Dolichyl phosphate D-mannose <=> G13128 + Dolichyl phosphate (R12350, EC 2.4.1.-); catalysed by GPI mannosyltransferase 2 (PIGV, K07542). Genes: human PIGV; budding yeast GPI18; Arabidopsis AT1G11880.
6. (GlcN)1 (Ino(acyl)-P)1 (Man)2 => (GlcN)1 (Ino(acyl)-P)1 (Man)2 (EtN)1 (P)1. G13128 + Phosphatidylethanolamine <=> G00148 + 1,2-Diacyl-sn-glycerol (R12351, EC 2.7.-.-); catalysed by GPI ethanolamine phosphate transferase 1 (PIGN, K05285). Genes: human PIGN; budding yeast MCD4; Arabidopsis AT3G01380.
7. (GlcN)1 (Ino(acyl)-P)1 (Man)2 (EtN)1 (P)1 => (GlcN)1 (Ino(acyl)-P)1 (Man)3 (EtN)1 (P)1. Dolichyl phosphate D-mannose + G00148 <=> Dolichyl phosphate + G00149 (R05922, EC 2.4.1.-); catalysed by GPI mannosyltransferase 3 (PIGB, K05286). Genes: human PIGB; budding yeast GPI10; Arabidopsis AT5G14850.
8. (GlcN)1 (Ino(acyl)-P)1 (Man)3 (EtN)1 (P)1 => (GlcN)1 (Ino(acyl)-P)1 (Man)3 (EtN)2 (P)2. Phosphatidylethanolamine + G00149 <=> 1,2-Diacyl-sn-glycerol + G13044 (R08107, EC 2.7.-.-); catalysed by GPI ethanolamine phosphate transferase 2/3 subunit F (PIGF, K05287), GPI ethanolamine phosphate transferase 3 subunit O (PIGO, K05288). Genes: human PIGF, PIGO; budding yeast GPI11, GPI13; Arabidopsis AT1G16040, AT5G17250.
9. (GlcN)1 (Ino(acyl)-P)1 (Man)3 (EtN)2 (P)2 => (GlcN)1 (Ino(acyl)-P)1 (Man)3 (EtN)3 (P)3. Phosphatidylethanolamine + G13044 <=> 1,2-Diacyl-sn-glycerol + G13152 (R12702, EC 2.7.-.-); catalysed by GPI ethanolamine phosphate transferase 2/3 subunit F (PIGF, K05287), ethanolamine phosphate transferase 2 subunit G (PIGG, GPI7, K05310). Genes: human PIGF, PIGG; budding yeast GPI11, LAS21; Arabidopsis AT1G16040, AT2G22530.

Required orthologs, block by block
1. complex of phosphatidylinositol N-acetylglucosaminyltransferase subunit A (PIGA, GPI3, K03857) + phosphatidylinositol N-acetylglucosaminyltransferase subunit C (PIGC, GPI2, K03859) + phosphatidylinositol N-acetylglucosaminyltransferase subunit H (PIGH, GPI15, K03858) + phosphatidylinositol N-acetylglucosaminyltransferase subunit P (PIGP, GPI19, K03861) + phosphatidylinositol N-acetylglucosaminyltransferase subunit Q (PIGQ, GPI1, K03860) + [phosphatidylinositol N-acetylglucosaminyltransferase subunit Y (PIGY, K11001) or phosphatidylinositol N-acetylglucosaminyltransferase ERI1 subunit (ERI1, K11002)] + optionally dolichol phosphate-mannose biosynthesis regulatory protein (DPM2, K09658)
2. N-acetylglucosaminylphosphatidylinositol deacetylase (PIGL, K03434)
3. glucosaminylphosphatidylinositol acyltransferase (PIGW, K05283)
4. complex of GPI mannosyltransferase 1 subunit M (PIGM, K05284) + GPI mannosyltransferase 1 subunit X (PIGX, K07541)
5. GPI mannosyltransferase 2 (PIGV, K07542)
6. GPI ethanolamine phosphate transferase 1 (PIGN, K05285)
7. GPI mannosyltransferase 3 (PIGB, K05286)
8. complex of GPI ethanolamine phosphate transferase 3 subunit O (PIGO, K05288) + GPI ethanolamine phosphate transferase 2/3 subunit F (PIGF, K05287)
9. complex of ethanolamine phosphate transferase 2 subunit G (PIGG, GPI7, K05310) + GPI ethanolamine phosphate transferase 2/3 subunit F (PIGF, K05287)

Logical definition
(K03857+K03859+K03858+K03861+K03860+(K11001,K11002)-K09658) K03434 K05283 (K05284+K07541) K07542 K05285 K05286 (K05288+K05287) (K05310+K05287)

Pathways
Glycosylphosphatidylinositol (GPI)-anchor biosynthesis (map00563)
Metabolic pathways (map01100)
